Potassium Dichromate
Drosophila melanogaster, Comparative Toxicogenomics Database, MeSH D011192

Potassium Dichromate results in decreased expression of mRNA:
- AttB, CecA2, Def, DptA, Dro, Drs, Mtk, PGRP-LC, Toll-9 (PMID 24771359)
- Cdk1, stg (PMID 23628323)

Potassium Dichromate results in increased expression of mRNA:
- Cat, Irbp, Ku80, Mlh1, mre11, Msh6, Prx2, Prx6c, rad50, Tdg (PMID 23628323)

Potassium Dichromate results in increased activity of protein:
- Cat, GLB1 (PMID 18172893)

Potassium Dichromate results in decreased activity of protein:
- Cat (PMID 24771359)

Interactions in context:
- DPT protein results in decreased susceptibility to Potassium Dichromate (PMID 24771359)
- DRS protein results in decreased susceptibility to Potassium Dichromate (PMID 24771359)

Effects on cell and tissue processes:
- Potassium Dichromate results in increased lipid catabolic process, in Embryo, Nonmammalian (PMID 18172893)
- Potassium Dichromate results in increased reactive oxygen species biosynthetic process, in Embryo, Nonmammalian (PMID 18172893)
- DPT protein inhibits the reaction [Potassium Dichromate affects regulation of defense response to bacterium] (PMID 24771359)
- DRS protein inhibits the reaction [Potassium Dichromate affects regulation of defense response to bacterium] (PMID 24771359)
- Potassium Dichromate affects regulation of defense response to bacterium (PMID 24771359)
- Potassium Dichromate results in decreased superoxide dismutase activity (PMID 24771359)
- Potassium Dichromate results in increased superoxide dismutase activity, in Embryo, Nonmammalian (PMID 18172893)
- Potassium Dichromate results in decreased triglyceride biosynthetic process (PMID 24771359)
